Relations of Homo sapiens CLOCK in Comparative Toxicogenomics Database, through Pathway Commons

CLOCK is affected by (+)-epicatechin-3-O-gallate [PMID 29061316]; (-)-epigallocatechin 3-gallate [PMID 22079256, 29061316]; 2,2',4,4',5,5'-hexachlorobiphenyl [PMID 27589886]; 2,2',5,5'-tetrachlorobiphenyl [PMID 21703328]; CGS-21680 [PMID 22923002]; DDE [PMID 27589886]; acrolein [PMID 32699268]; alpha-pinene [PMID 32699268]; aristolochic acid A [PMID 33212167]; benzo[a]pyrene [PMID 17879257, 20127859, 22228805, 22300585]; butanal [PMID 26079696]; caffeine [PMID 35688186]; cisplatin [PMID 21157427]; crocidolite asbestos [PMID 29523930]; dexamethasone [PMID 23251369]; doxorubicin [PMID 29803840]; gallic acid [PMID 29061316]; gallocatechin [PMID 29061316]; hydrogen peroxide [PMID 29061316, 30316844]; lead(0) [PMID 19921347]; methylmercury chloride [PMID 28001369]; ozone [PMID 32699268]; pentanal [PMID 26079696]; perfluorooctanoic acid [PMID 23146750]; polyphenol [PMID 30316844].
CLOCK is affected by potassium chromate [PMID 22079256]; sunitinib [PMID 31533062]; valproic acid [PMID 23179753, 28001369, 29154799]; volatile organic compound [PMID 32699268].